# hydroxychloroquine
Type: synthetic organic, approved drug

Targets:
1. TLR7 [TLR7] (antagonist; pIC50 5.6; human; PMID 24342772)
2. TLR9 [TLR9] (antagonist; pIC50 7.1; human; PMID 24342772)
3.  (pIC50 6.2; plasmodium falciparum tm90c2a; [3H]-hypoxanthine incorporation; PMID 22363211)
4.  (pIC50 6.0; plasmodium falciparum k1; [3H]-hypoxanthine incorporation; PMID 22363211)
5.  (pIC50 5.9; plasmodium falciparum w2; [3H]-hypoxanthine incorporation; PMID 22363211)
6.  (pIC50 5.8; plasmodium falciparum v1/s; [3H]-hypoxanthine incorporation; PMID 22363211)
7.  (pIC50 6.4; plasmodium falciparum 7g8; [3H]-hypoxanthine incorporation; PMID 22363211)
8.  (pIC50 7.8; plasmodium falciparum nf54; [3H]-hypoxanthine incorporation; PMID 22363211)
9.  (pIC50 7.8; plasmodium falciparum d6; [3H]-hypoxanthine incorporation; PMID 22363211)